A drug

Properties
  Formula: C6492H10060N1744O2038S40
  Exact mass: 146340.5997
  Mol weight: 146430.48
  Type: Peptide Monoclonal antibody
  Sequence: (Heavy chain) QVQLVQSGAE VKKPGASVKV SCKASGYPFT SYGISWVRQA PGQGLEWMGW ISTYQGNTNY AQKFQGRVTM TTDTSTTTGY MELRRLRSDD TAVYYCARDY TRGAWFGESL IGGFDNWGQG TLVTVSSAST KGPSVFPLAP SSKSTSGGTA ALGCLVKDYF PEPVTVSWNS GALTSGVHTF PAVLQSSGLY SLSSVVTVPS SSLGTQTYIC NVNHKPSNTK VDKKVEPKSC DKTHTCPPCP APELLGGPSV FLFPPKPKDT LMISRTPEVT CVVVDVSHED PEVKFNWYVD GVEVHNAKTK PREEQYNSTY RVVSVLTVLH QDWLNGKEYK CKVSNKALPA PIEKTISKAK GQPREPQVYT LPPSRDELTK NQVSLTCLVK GFYPSDIAVE WESNGQPENN YKTTPPVLDS DGSFFLYSKL TVDKSRWQQG NVFSCSVLHE ALHSHYTQKS LSLSPGK (Light chain) EIVLTQSPGT LSLSPGERAT LSCRASQTVS STSLAWYQQK PGQAPRLLIY GASSRATGIP DRFSGSGSGT DFTLTISRLE PEDFAVYYCQ QHDTSLTFGG GTKVEIKRTV AAPSVFIFPP SDEQLKSGTA SVVCLLNNFY PREAKVQWKV DNALQSGNSQ ESVTEQDSKD STYSLSSTLT LSKADYEKHK VYACEVTHQG LSSPVTKSFN RGEC (Disulfide bridge: H22-H96, H154-H210, H230-L214, H236-H'236, H239-H'239, H271-H331, H377-H435, H'22-H'96, H'154-H'210, H'230-L'214, H'271-H'331, H'377-H'435, L23-L89, L134-L194, L'23-L'89, L'134-L'194)

Efficacy
  Antiviral

Diseases
  COVID-19

Targets
  SARS-CoV-2 spike glycoprotein

Pathways of the targets
  Viral genome structure (ko03230)
  Virion - Coronavirus (ko03262)
  Coronavirus disease (ko05171)

Networks
  SARS coronavirus 2 (SARS-CoV-2) (nt06171)

Class
  Antiviral
  DG03174  Anti-SARS-CoV-2 agent

This drug is Sotrovimab (USAN/INN).
KEGG drug D12014
Also called: Sotrovimab (genetical recombination) (JAN); Xevudy (TN)

Classification
  Anatomical Therapeutic Chemical (ATC) classification > J ANTIINFECTIVES FOR SYSTEMIC USE > J06 IMMUNE SERA AND IMMUNOGLOBULINS > J06B IMMUNOGLOBULINS > J06BD Antiviral monoclonal antibodies > J06BD05 Sotrovimab
  Drug groups > Antiviral > DG03174  Anti-SARS-CoV-2 agent
  Antimicrobials > Antivirals > Entry, fusion or uncoating inhibitor > Coronavirus spike protein
  New drug approvals in the USA [br08319.html] > New molecular entities and new therapeutic biological products
  New drug approvals in Europe [br08329.html] > European public assessment reports (EPAR) authorised medicine
  New drug approvals in Japan [br08318.html] > Drugs with new active ingredients
  New drug approvals in the USA, Europe and Japan [br08328.html] > Approval dates by FDA, EMA and PMDA

Comment
  ATC code: J06BD05
  Product: D12014<JP>

Cross-references
  CAS: 2423014-07-5
  PubChem: 497620427
